4-O-[(D-ribitylphospho)(n)-di{(2R)-glycerylphospho}]-N-acetyl-beta-D-mannosaminyl-(1->4)-N-acetyl-alpha-D-glucosaminyl di-trans,octa-cis-undecaprenyl diphosphate + n UDP-N-acetyl-alpha-D-glucosamine = 4-O-([3-N-acetyl-beta-D-glucosaminyl-1-D-ribitylphospho](n)-di{[2R]-1-glycerylphospho})-N-acetyl-beta-D-mannosaminyl-(1->4)-N-acetyl-alpha-D-glucosaminyl di-trans,octa-cis-undecaprenyl diphosphate + n UDP + n H(+)
Rhea reaction RHEA:58948

Left side:
- 4-O-[(D-ribitylphospho)(n)-di{(2R)-glycerylphospho}]-N-acetyl-beta-D-mannosaminyl-(1->4)-N-acetyl-alpha-D-glucosaminyl di-trans,octa-cis-undecaprenyl diphosphate: POLYMER:12840; formula C77H128N2O27P4(C5H10O7P)n, charge (-4)(-1)n; polymer of CHEBI:133896
- n x UDP-N-acetyl-alpha-D-glucosamine [UDP-N-acetyl-α-D-glucosamine(2−)]: CHEBI:57705; formula C17H25N3O17P2, charge -2; SMILES CC(=O)N[C@H]1[C@@H](OP(=O)([O-])OP(=O)([O-])OC[C@H]2O[C@@H](n3ccc(=O)[nH]c3=O)[C@H](O)[C@@H]2O)O[C@H](CO)[C@@H](O)[C@@H]1O
Right side:
- 4-O-([3-N-acetyl-beta-D-glucosaminyl-1-D-ribitylphospho](n)-di{[2R]-1-glycerylphospho})-N-acetyl-beta-D-mannosaminyl-(1->4)-N-acetyl-alpha-D-glucosaminyl di-trans,octa-cis-undecaprenyl diphosphate: POLYMER:15259; formula C77H128N2O27P4(C13H23NO12P)n, charge (-4)(-1)n; polymer of CHEBI:142885
- n x UDP [UDP(3−)]: CHEBI:58223; formula C9H11N2O12P2, charge -3; SMILES O=c1ccn([C@@H]2O[C@H](COP(=O)([O-])OP(=O)([O-])[O-])[C@@H](O)[C@H]2O)c(=O)[nH]1
- n x H(+) [hydron]: CHEBI:15378; formula H, charge 1; SMILES [H+]
Status: approved, chemically balanced.

Enzymes curated in Swiss-Prot (1 proteins, 1 organisms):
- Staphylococcus aureus (strain N315): tarP, Poly(ribitol-phosphate) beta-N-acetylglucosaminyltransferase TarP (A0A0H3JNB0; experimental; PMID:30464342)

Literature: PMID:30464342
